butanediol biosynthesis
Organism: Saccharomyces cerevisiae S288C
Type: Gene Ontology causal activity model

Activities:
1. (R,R)-butanediol dehydrogenase activity, enabled by BDH1 [GO_REF:0000123, PMID 10938079]
   hydron + (R)-acetoin + NADH(2-) => (R,R)-butane-2,3-diol + NAD(1-) [GO_REF:0000123]
   occurs in: cytosol [GO_REF:0000123]
   part of: butanediol biosynthetic process [GO_REF:0000123]

Gene products: BDH1